MNXR186893: ribose isomerase

Reaction: alpha-D-ribulose (MNXM1371691) = beta-D-ribopyranose (MNXM732914)
Mass and charge balanced.
EC numbers: 5.3.1.20 (ribose isomerase)

The same reaction in each source database:
- ModelSEED rxn46472: Ribose = D-Ribulose
